NHERF2 (solute carrier family 9 (sodium/hydrogen exchanger), member 3 regulator 2)
Signalling relations curated in SPIKE. Organism: Homo sapiens.

- Interacts with: ATP2B2 (Y2H) [PMID 17145710]; TBC1D10A [PMID 11285285]; SLC26A3 [PMID 12369822]; LPAR2 (Y2H) [PMID 16203867, 17145710]; SIAH1 (IP) [PMID 12421809, 16713569]; PDGFRB [PMID 16456542]; SRY (Y2H) [PMID 9054412]; PTEN (IP) [PMID 16456542]; YAP1 [PMID 16166090]; CFTR (Y2H) [PMID 12369822, 16203867, 17145710]; ACTN4 (IP) [PMID 16713569]